Copper (part 5 of 14)
Homo sapiens, Comparative Toxicogenomics Database, MeSH D003300

- [NSC 689534 binds to Copper] which results in decreased expression of ENDOG mRNA (PMID 20971185)
- ENO1 protein binds to Copper (PMID 15359738)
- [NSC 689534 binds to Copper] which results in increased expression of ENPP2 mRNA (PMID 20971185)
- [NSC 689534 binds to Copper] which results in decreased expression of ENTREP3 mRNA (PMID 20971185)
- [NSC 689534 binds to Copper] which results in decreased expression of ENY2 mRNA (PMID 20971185)
- [Chelating Agents binds to Copper] which results in increased expression of EP300 mRNA (PMID 30911355)
- [Chelating Agents binds to Copper] which results in increased expression of EPAS1 mRNA (PMID 30911355)
- [NSC 689534 binds to Copper] which results in increased expression of EPB41L4A-AS1 mRNA (PMID 20971185)
- [NSC 689534 binds to Copper] which results in increased expression of EPB41L5 mRNA (PMID 20971185)
- [NSC 689534 binds to Copper] which results in decreased expression of EPCAM mRNA (PMID 20971185)
- [NSC 689534 binds to Copper] which results in increased expression of EPG5 mRNA (PMID 20971185)
- [Thiosemicarbazones binds to Copper] which results in decreased expression of EPHX1 protein (PMID 20931265)
- [Chelating Agents binds to Copper] which results in decreased expression of EPM2A mRNA (PMID 31162603)
- [Chelating Agents binds to Copper] which results in decreased expression of EPOR mRNA (PMID 30911355)
- [NSC 689534 binds to Copper] which results in increased expression of ERAP1 mRNA (PMID 20971185)
- [NSC 689534 binds to Copper] which results in decreased expression of ERBB3 mRNA (PMID 20971185)
- [Chelating Agents binds to Copper] which results in decreased expression of ERCC3 mRNA (PMID 31162603)
- [Chelating Agents binds to Copper] which results in increased expression of ERN1 mRNA (PMID 30911355)
- [NSC 689534 binds to Copper] which results in increased expression of ERP44 mRNA (PMID 20971185)
- [NSC 689534 binds to Copper] which results in increased expression of ERRFI1 mRNA (PMID 20971185)
- [NSC 689534 binds to Copper] which results in increased expression of ERV3-2 mRNA (PMID 20971185)
- [NSC 689534 binds to Copper] which results in decreased expression of ERVMER34-1 mRNA (PMID 20971185)
- [Chelating Agents binds to Copper] which results in decreased expression of ESPL1 mRNA (PMID 30911355)
- [NSC 689534 binds to Copper] which results in increased expression of ESRP1 mRNA (PMID 20971185)
- [NSC 689534 binds to Copper] which results in decreased expression of ESRP2 mRNA (PMID 20971185)
- [NSC 689534 binds to Copper] which results in decreased expression of ETFB mRNA (PMID 20971185)
- [Chelating Agents binds to Copper] which affects the expression of ETS1 mRNA (PMID 30911355)
- [Disulfiram binds to Copper] which results in increased expression of ETS1 mRNA (PMID 24690739)
- [NSC 689534 binds to Copper] which results in increased expression of ETS1 mRNA (PMID 20971185)
- [NSC 689534 binds to Copper] which results in decreased expression of ETV4 mRNA (PMID 20971185)
- [NSC 689534 binds to Copper] which results in decreased expression of EVA1C mRNA (PMID 20971185)
- [NSC 689534 binds to Copper] which results in decreased expression of EXO1 mRNA (PMID 20971185)
- [NSC 689534 binds to Copper] which results in increased expression of EXOC3 mRNA (PMID 20971185)
- [NSC 689534 binds to Copper] which results in decreased expression of EXOSC2 mRNA (PMID 20971185)
- [Disulfiram binds to Copper] which results in decreased expression of F12 mRNA (PMID 24690739)
- [NSC 689534 binds to Copper] which results in decreased expression of F12 mRNA (PMID 20971185)
- F2 protein binds to Copper (PMID 23896426)
- [Chelating Agents binds to Copper] which results in decreased expression of F2R mRNA (PMID 30911355)
- [NSC 689534 binds to Copper] which results in decreased expression of F2R mRNA (PMID 20971185)
- [NSC 689534 binds to Copper] which results in decreased expression of F2RL1 mRNA (PMID 20971185)
- Butylated Hydroxytoluene inhibits the reaction [Copper results in increased activity of F3 protein] (PMID 7600656)
- Copper results in increased expression of and results in increased activity of F3 protein (PMID 7600656)
- Probucol inhibits the reaction [Copper results in increased activity of F3 protein] (PMID 7600656)
- U 74389F inhibits the reaction [Copper results in increased activity of F3 protein] (PMID 7600656)
- Vitamin E inhibits the reaction [Copper results in increased activity of F3 protein] (PMID 7600656)
- [Copper co-treated with Calcium] results in increased activity of [F8 protein alternative form binds to F8 protein alternative form] (PMID 11513607)
- Copper promotes the reaction [F8 protein alternative form binds to F8 protein alternative form] (PMID 11513607)
- [NSC 689534 binds to Copper] which results in increased expression of FA2H mRNA (PMID 20971185)
- [Chelating Agents binds to Copper] which results in decreased expression of FADD mRNA (PMID 30911355)
- [NSC 689534 binds to Copper] which results in increased expression of FAM110B mRNA (PMID 20971185)
- [NSC 689534 binds to Copper] which results in decreased expression of FAM120C mRNA (PMID 20971185)
- [NSC 689534 binds to Copper] which results in decreased expression of FAM131B mRNA (PMID 20971185)
- [NSC 689534 binds to Copper] which results in decreased expression of FAM169A mRNA (PMID 20971185)
- [Disulfiram binds to Copper] which results in decreased expression of FAM210A mRNA (PMID 24690739)
- [NSC 689534 binds to Copper] which results in increased expression of FAM219A mRNA (PMID 20971185)
- [NSC 689534 binds to Copper] which results in increased expression of FAM219B mRNA (PMID 20971185)
- [NSC 689534 binds to Copper] which results in increased expression of FAM223A mRNA (PMID 20971185)
- [NSC 689534 binds to Copper] which results in increased expression of FAM223B mRNA (PMID 20971185)
- [Disulfiram binds to Copper] which results in increased expression of FAM234A mRNA (PMID 24690739)
- [Disulfiram binds to Copper] which results in decreased expression of FAM32A mRNA (PMID 24690739)
- [NSC 689534 binds to Copper] which results in increased expression of FAM76B mRNA (PMID 20971185)
- [NSC 689534 binds to Copper] which results in decreased expression of FAM81A mRNA (PMID 20971185)
- [NSC 689534 binds to Copper] which results in decreased expression of FAM83D mRNA (PMID 20971185)
- [NSC 689534 binds to Copper] which results in decreased expression of FAM86B1 mRNA (PMID 20971185)
- [NSC 689534 binds to Copper] which results in decreased expression of FAM86C1P mRNA (PMID 20971185)
- [NSC 689534 binds to Copper] which results in decreased expression of FANCA mRNA (PMID 20971185)
- [NSC 689534 binds to Copper] which results in decreased expression of FANCG mRNA (PMID 20971185)
- [NSC 689534 binds to Copper] which results in decreased expression of FAR1 mRNA (PMID 20971185)
- [NSC 689534 binds to Copper] which results in decreased expression of FAR2 mRNA (PMID 20971185)
- [NSC 689534 binds to Copper] which results in decreased expression of FARP1 mRNA (PMID 20971185)
- [NSC 689534 binds to Copper] which results in decreased expression of FASN mRNA (PMID 20971185)
- [Thiosemicarbazones binds to Copper] which results in increased expression of FASN protein (PMID 20931265)
- [NSC 689534 binds to Copper] which results in decreased expression of FAXC mRNA (PMID 20971185)
- [NSC 689534 binds to Copper] which results in increased expression of FBN1 mRNA (PMID 20971185)
- [NSC 689534 binds to Copper] which results in increased expression of FBN2 mRNA (PMID 20971185)
- [NSC 689534 binds to Copper] which results in increased expression of FBXO30 mRNA (PMID 20971185)
- [NSC 689534 binds to Copper] which results in decreased expression of FBXO5 mRNA (PMID 20971185)
- [NSC 689534 binds to Copper] which results in increased expression of FBXO8 mRNA (PMID 20971185)
- [NSC 689534 binds to Copper] which results in increased expression of FBXW10 mRNA (PMID 20971185)
- [NSC 689534 binds to Copper] which results in decreased expression of FCHO1 mRNA (PMID 20971185)
- [NSC 689534 binds to Copper] which results in decreased expression of FDPS mRNA (PMID 20971185)
- [NSC 689534 binds to Copper] which results in increased expression of FEM1C mRNA (PMID 20971185)
- [NSC 689534 binds to Copper] which results in decreased expression of FEN1 mRNA (PMID 20971185)
- [NSC 689534 binds to Copper] which results in increased expression of FERMT2 mRNA (PMID 20971185)
- Copper affects the secretion of [FGF1 protein binds to SYT1 protein binds to S100A13 protein] (PMID 16262243)
- [Chelating Agents binds to Copper] which results in increased expression of FGF11 mRNA (PMID 30911355)
- [Chelating Agents binds to Copper] which results in decreased expression of FGF12 mRNA (PMID 30911355)
- FGF13 protein results in decreased susceptibility to Copper (PMID 24113164)
- [Chelating Agents binds to Copper] which results in decreased expression of FGF17 mRNA (PMID 30911355)
- [Chelating Agents binds to Copper] which affects the expression of FGF2 mRNA (PMID 30911355)
- [Chelating Agents binds to Copper] which affects the expression of FGFR1 mRNA (PMID 30911355)
- [NSC 689534 binds to Copper] which results in increased expression of FGFR1OP2 mRNA (PMID 20971185)
- [Chelating Agents binds to Copper] which results in decreased expression of FGFR2 mRNA (PMID 30911355)
- [Chelating Agents binds to Copper] which results in increased expression of FGFR3 mRNA (PMID 30911355)
- [Chelating Agents binds to Copper] which results in decreased expression of FGFR4 mRNA (PMID 30911355, 31162603)
- [Chelating Agents binds to Copper] which results in decreased expression of FH mRNA (PMID 30911355)
- [NSC 689534 binds to Copper] which results in increased expression of FHL2 mRNA (PMID 20971185)
- [NSC 689534 binds to Copper] which results in increased expression of FICD mRNA (PMID 20971185)
- [Disulfiram binds to Copper] which results in decreased expression of FKBP1A mRNA (PMID 24690739)
- [NSC 689534 binds to Copper] which results in decreased expression of FKBP5 mRNA (PMID 20971185)
- [NSC 689534 binds to Copper] which results in decreased expression of FKBP7 mRNA (PMID 20971185)
- [Disulfiram binds to Copper] which results in decreased expression of FLCN mRNA (PMID 24690739)
- [Chelating Agents binds to Copper] which results in decreased expression of FLNA mRNA (PMID 30911355)
- [Chelating Agents binds to Copper] which results in increased expression of FLNB mRNA (PMID 30911355)
- [NSC 689534 binds to Copper] which results in increased expression of FLNB mRNA (PMID 20971185)
- [Chelating Agents binds to Copper] which results in increased expression of FLNC mRNA (PMID 30911355)
- [NSC 689534 binds to Copper] which results in increased expression of FLNC mRNA (PMID 20971185)
- [NSC 689534 binds to Copper] which results in decreased expression of FLVCR2 mRNA (PMID 20971185)
- FN1 protein binds to Copper (PMID 23896426)
- [NSC 689534 binds to Copper] which results in increased expression of FN1 mRNA (PMID 20971185)
- [Disulfiram binds to Copper] which results in decreased expression of FNDC11 mRNA (PMID 24690739)
- [NSC 689534 binds to Copper] which results in increased expression of FNIP1 mRNA (PMID 20971185)
- [2-(3-(1,3-dicarboxypropyl)ureido)pentanedioic acid binds to Aminocaproic Acid binds to 1-(1,3-carboxypropyl)-4,7-carboxymethyl-1,4,7-triazacyclononane binds to Valerates binds to bombesin (7-14) binds to Copper] inhibits the reaction [isospaglumic acid binds to FOLH1 protein] (PMID 24508213)
- [Chelating Agents binds to Copper] which results in increased expression of FOLR1 mRNA (PMID 31162603)
- [Chelating Agents binds to Copper] which results in increased expression of FOS mRNA (PMID 30911355)
- [Disulfiram binds to Copper] which results in decreased expression of FOS mRNA (PMID 24690739)
- [NSC 689534 binds to Copper] which results in increased expression of FOS mRNA (PMID 20971185)
- [Organoselenium Compounds binds to Copper] which results in increased expression of FOS mRNA (PMID 25167922)
- [Disulfiram binds to Copper] which results in decreased expression of FOSB mRNA (PMID 24690739)
- [Organoselenium Compounds binds to Copper] which results in increased expression of FOSL1 mRNA (PMID 25167922)
- [NSC 689534 binds to Copper] which results in decreased expression of FOXA2 mRNA (PMID 20971185)
- [Disulfiram binds to Copper] which results in decreased expression of FOXA3 mRNA (PMID 24690739)
- [Disulfiram binds to Copper] which results in decreased expression of FOXJ1 mRNA (PMID 24690739)
- [NSC 689534 binds to Copper] which results in decreased expression of FOXM1 mRNA (PMID 20971185)
- [Chelating Agents binds to Copper] which results in increased expression of FOXO1 mRNA (PMID 30911355)
- Wortmannin inhibits the reaction [Copper affects the localization of FOXO1 protein] (PMID 16973122)
- Wortmannin inhibits the reaction [Copper results in increased phosphorylation of FOXO1 protein] (PMID 16973122)
- [Chelating Agents binds to Copper] which results in increased expression of FOXO3 mRNA (PMID 30911355)
- Wortmannin inhibits the reaction [Copper results in increased phosphorylation of FOXO4 protein] (PMID 16973122)
- [NSC 689534 binds to Copper] which results in increased expression of FOXP2 mRNA (PMID 20971185)
- [NSC 689534 binds to Copper] which results in decreased expression of FOXRED1 mRNA (PMID 20971185)
- [NSC 689534 binds to Copper] which results in decreased expression of FOXRED2 mRNA (PMID 20971185)
- [Chelating Agents binds to Copper] which results in decreased expression of FPGS mRNA (PMID 31162603)
- [NSC 689534 binds to Copper] which results in decreased expression of FRAT1 mRNA (PMID 20971185)
- [Disulfiram binds to Copper] which results in decreased expression of FRG1 mRNA (PMID 24690739)
- [NSC 689534 binds to Copper] which results in increased expression of FRMD6 mRNA (PMID 20971185)
- [NSC 689534 binds to Copper] which results in increased expression of FRY mRNA (PMID 20971185)
- Copper inhibits the reaction [FSHB protein results in increased expression of FSHR mRNA] (PMID 34871762)
- Copper inhibits the reaction [FSHB protein results in increased expression of FSHR protein] (PMID 34871762)
- Copper promotes the reaction [FSH-BI protein, human analog inhibits the reaction [FSHB protein results in increased expression of FSHR mRNA]] (PMID 34871762)
- Copper promotes the reaction [FSH-BI protein, human analog inhibits the reaction [FSHB protein results in increased expression of FSHR protein]] (PMID 34871762)
- Copper promotes the reaction [FSH-BI protein, human analog results in decreased expression of FSHB protein] (PMID 34871762)
- [NSC 689534 binds to Copper] which results in increased expression of FSIP1 mRNA (PMID 20971185)
- [NSC 689534 binds to Copper] which results in decreased expression of FST mRNA (PMID 20971185)
- [Disulfiram binds to Copper] which results in increased expression of FSTL1 mRNA (PMID 24690739)
- [Disulfiram binds to Copper] which results in decreased expression of FTCD mRNA (PMID 24690739)
- [Chelating Agents binds to Copper] which results in increased expression of FTH1 mRNA (PMID 30911355)
- [NSC 689534 binds to Copper] which results in increased expression of FTH1 mRNA (PMID 20971185)
- [Disulfiram binds to Copper] which results in decreased expression of FTH1P20 mRNA (PMID 24690739)
- [ethyl maltol results in increased susceptibility to [Copper Sulfate results in increased abundance of Copper]] which results in increased expression of FTL mRNA (PMID 33271249)
- [NSC 689534 binds to Copper] which results in increased expression of FTL mRNA (PMID 20971185)
- [NSC 689534 binds to Copper] which results in decreased expression of FUS mRNA (PMID 20971185)
- [Thiosemicarbazones binds to Copper] which results in increased expression of FUS protein (PMID 20931265)
- [NSC 689534 binds to Copper] which results in increased expression of FYN mRNA (PMID 20971185)
- [Chelating Agents binds to Copper] which affects the expression of FZD1 mRNA (PMID 30911355)
- [Chelating Agents binds to Copper] which affects the expression of FZD10 mRNA (PMID 30911355)
- [NSC 689534 binds to Copper] which results in decreased expression of FZD4 mRNA (PMID 20971185)
- [Chelating Agents binds to Copper] which results in increased expression of FZD7 mRNA (PMID 30911355)
- [Chelating Agents binds to Copper] which results in increased expression of FZD8 mRNA (PMID 30911355)
- [Chelating Agents binds to Copper] which results in decreased expression of FZR1 mRNA (PMID 30911355)
- [Chelating Agents binds to Copper] which results in decreased expression of G6PC3 mRNA (PMID 30911355)
- [NSC 689534 binds to Copper] which results in decreased expression of G6PD mRNA (PMID 20971185)
- [NSC 689534 binds to Copper] which results in increased expression of GABARAPL1 mRNA (PMID 20971185)
- [Chelating Agents binds to Copper] which results in increased expression of GADD45A mRNA (PMID 30911355)
- [NSC 689534 binds to Copper] which results in increased expression of GADD45A mRNA (PMID 20971185)
- [Chelating Agents binds to Copper] which results in increased expression of GADD45B mRNA (PMID 30911355)
- [Disulfiram binds to Copper] which results in decreased expression of GADD45B mRNA (PMID 24690739)
- [NSC 689534 binds to Copper] which results in increased expression of GADD45B mRNA (PMID 20971185)
- [NSC 689534 binds to Copper] which results in increased expression of GADD45G mRNA (PMID 20971185)
- [NSC 689534 binds to Copper] which results in decreased expression of GAL mRNA (PMID 20971185)
- [NSC 689534 binds to Copper] which results in decreased expression of GALK1 mRNA (PMID 20971185)
- [Disulfiram binds to Copper] which results in increased expression of GALNT10 mRNA (PMID 24690739)
- [NSC 689534 binds to Copper] which results in decreased expression of GALNT18 mRNA (PMID 20971185)
- [NSC 689534 binds to Copper] which results in decreased expression of GAMT mRNA (PMID 20971185)
- GAPDH protein binds to Copper (PMID 14534351, 15359738)
- [NSC 689534 binds to Copper] which results in decreased expression of GAS2L1 mRNA (PMID 20971185)
- [NSC 689534 binds to Copper] which results in increased expression of GAS5 mRNA (PMID 20971185)
- [Disulfiram binds to Copper] which results in increased expression of GAS6 mRNA (PMID 24690739)
- [Disulfiram binds to Copper] which results in decreased expression of GATA2 mRNA (PMID 24690739)
- [NSC 689534 binds to Copper] which results in increased expression of GBE1 mRNA (PMID 20971185)
- [Disulfiram binds to Copper] which results in increased expression of GBP4 mRNA (PMID 24690739)
- GC protein binds to Copper (PMID 23896426)
- [NSC 689534 binds to Copper] which results in decreased expression of GCAT mRNA (PMID 20971185)
- [Disulfiram binds to Copper] which results in decreased expression of GCC1 mRNA (PMID 24690739)
- [NSC 689534 binds to Copper] which results in decreased expression of GCDH mRNA (PMID 20971185)
- [Disulfiram binds to Copper] which results in decreased expression of GCGR mRNA (PMID 24690739)
- [NSC 689534 binds to Copper] which results in decreased expression of GCHFR mRNA (PMID 20971185)
- [Chelating Agents binds to Copper] which results in increased expression of GCLC mRNA (PMID 30911355)
- N-(3,5-bis(trifluoromethyl)phenyl)-5-chloro-2-hydroxybenzamide inhibits the reaction [Copper results in increased expression of GCLC mRNA] (PMID 19747488)
- [NSC 689534 binds to Copper] which results in increased expression of GCLC mRNA (PMID 20971185)
- RELA mRNA affects the reaction [Copper results in increased expression of GCLC mRNA] (PMID 19747488)
- [Chelating Agents binds to Copper] which results in increased expression of GCLM mRNA (PMID 30911355)
- [NSC 689534 binds to Copper] which results in increased expression of GCLM mRNA (PMID 20971185)
- [Organoselenium Compounds binds to Copper] which results in increased expression of GCLM mRNA (PMID 25167922)
- [Disulfiram binds to Copper] which results in decreased expression of GCNA mRNA (PMID 24690739)
- [NSC 689534 binds to Copper] which results in increased expression of GCNT3 mRNA (PMID 20971185)
- [NSC 689534 binds to Copper] which results in increased expression of GDAP2 mRNA (PMID 20971185)
- [Disulfiram binds to Copper] which results in decreased expression of GEM mRNA (PMID 24690739)
- [NSC 689534 binds to Copper] which results in increased expression of GEM mRNA (PMID 20971185)
- [NSC 689534 binds to Copper] which results in decreased expression of GEMIN4 mRNA (PMID 20971185)
- [NSC 689534 binds to Copper] which results in decreased expression of GEMIN5 mRNA (PMID 20971185)
- [Disulfiram binds to Copper] which results in decreased expression of GEMIN6 mRNA (PMID 24690739)
- [NSC 689534 binds to Copper] which results in increased expression of GFPT1 mRNA (PMID 20971185)
- [NSC 689534 binds to Copper] which results in decreased expression of GGCT mRNA (PMID 20971185)
- [Chelating Agents binds to Copper] which results in decreased expression of GHR mRNA (PMID 30911355)
- [NSC 689534 binds to Copper] which results in decreased expression of GINS1 mRNA (PMID 20971185)
- [NSC 689534 binds to Copper] which results in decreased expression of GINS2 mRNA (PMID 20971185)
- [NSC 689534 binds to Copper] which results in decreased expression of GINS3 mRNA (PMID 20971185)
- [NSC 689534 binds to Copper] which results in decreased expression of GJC1 mRNA (PMID 20971185)
- [NSC 689534 binds to Copper] which results in increased expression of GLA mRNA (PMID 20971185)
- [NSC 689534 binds to Copper] which results in decreased expression of GLB1L2 mRNA (PMID 20971185)
- [Disulfiram binds to Copper] which results in increased expression of GLG1 mRNA (PMID 24690739)
- [NSC 689534 binds to Copper] which results in decreased expression of GLI3 mRNA (PMID 20971185)
- [NSC 689534 binds to Copper] which results in increased expression of GLIPR1 mRNA (PMID 20971185)
- [Chelating Agents binds to Copper] which results in increased expression of GLIS2 mRNA (PMID 31162603)
- GLRA1 protein binds to Copper (PMID 16842826)
- GLRA1 protein mutant form results in decreased susceptibility to Copper (PMID 16842826)
- GLRX protein results in decreased uptake of and results in decreased abundance of and results in decreased susceptibility to Copper (PMID 24816595)
- [NSC 689534 binds to Copper] which results in increased expression of GLRX mRNA (PMID 20971185)
- [Disulfiram binds to Copper] which results in decreased expression of GLRX2 mRNA (PMID 24690739)
- [NSC 689534 binds to Copper] which results in decreased expression of GLUL mRNA (PMID 20971185)
- [Thiosemicarbazones binds to Copper] which results in increased expression of GLUL protein (PMID 20931265)
- [NSC 689534 binds to Copper] which results in decreased expression of GMNN mRNA (PMID 20971185)
- [NSC 689534 binds to Copper] which results in decreased expression of GMPS mRNA (PMID 20971185)
- [Chelating Agents binds to Copper] which results in increased expression of GNA12 mRNA (PMID 30911355)
- [NSC 689534 binds to Copper] which results in increased expression of GNAL mRNA (PMID 20971185)
- [Chelating Agents binds to Copper] which results in decreased expression of GNB3 mRNA (PMID 30911355)
- [Chelating Agents binds to Copper] which results in increased expression of GNB4 mRNA (PMID 30911355)
- [NSC 689534 binds to Copper] which results in decreased expression of GNB4 mRNA (PMID 20971185)
- [Chelating Agents binds to Copper] which results in increased expression of GNB5 mRNA (PMID 30911355)
- [Chelating Agents binds to Copper] which results in increased expression of GNG12 mRNA (PMID 30911355)
- [Chelating Agents binds to Copper] which results in decreased expression of GNG13 mRNA (PMID 30911355)
- [NSC 689534 binds to Copper] which results in decreased expression of GNG2 mRNA (PMID 20971185)
- [Chelating Agents binds to Copper] which results in increased expression of GNG5 mRNA (PMID 30911355)
- [Chelating Agents binds to Copper] which results in decreased expression of GNG7 mRNA (PMID 30911355)
- [NSC 689534 binds to Copper] which results in increased expression of GOLGA8B mRNA (PMID 20971185)
- [NSC 689534 binds to Copper] which results in increased expression of GOLT1B mRNA (PMID 20971185)
- [Chelating Agents binds to Copper] which results in increased expression of GORAB mRNA (PMID 30911355)
- [Disulfiram binds to Copper] which results in decreased expression of GOSR2 mRNA (PMID 24690739)
- [NSC 689534 binds to Copper] which results in increased expression of GOSR2 mRNA (PMID 20971185)
- GOT1 protein binds to Copper (PMID 15359738)
- [NSC 689534 binds to Copper] which results in increased expression of GPCPD1 mRNA (PMID 20971185)
- GPI protein binds to Copper (PMID 15359738)
- [NSC 689534 binds to Copper] which results in decreased expression of GPM6B mRNA (PMID 20971185)
- [NSC 689534 binds to Copper] which results in increased expression of GPNMB mRNA (PMID 20971185)
- [NSC 689534 binds to Copper] which results in decreased expression of GPR161 mRNA (PMID 20971185)
- [Disulfiram binds to Copper] which results in increased expression of GPSM1 mRNA (PMID 24690739)
- [NSC 689534 binds to Copper] which results in decreased expression of GPSM2 mRNA (PMID 20971185)
- [Chelating Agents binds to Copper] which results in increased expression of GPT2 mRNA (PMID 30911355)
- [Disulfiram binds to Copper] which results in increased expression of GPT2 mRNA (PMID 24690739)
- [Disulfiram binds to Copper] which results in increased expression of GRAMD1A mRNA (PMID 24690739)
- [Disulfiram binds to Copper] which results in increased expression of GRAMD2B mRNA (PMID 24690739)
- [NSC 689534 binds to Copper] which results in decreased expression of GRB14 mRNA (PMID 20971185)
- [NSC 689534 binds to Copper] which results in increased expression of GRHL1 mRNA (PMID 20971185)
- [2-(3-(1,3-dicarboxypropyl)ureido)pentanedioic acid binds to Aminocaproic Acid binds to 1-(1,3-carboxypropyl)-4,7-carboxymethyl-1,4,7-triazacyclononane binds to Valerates binds to bombesin (7-14) binds to Copper] inhibits the reaction [bombesin, Tyr(4)- binds to GRPR protein] (PMID 24508213)
- [NSC 689534 binds to Copper] which results in decreased expression of GRSF1 mRNA (PMID 20971185)
- [Disulfiram binds to Copper] which results in decreased expression of GRWD1 mRNA (PMID 24690739)
- [NSC 689534 binds to Copper] which results in decreased expression of GSDMD mRNA (PMID 20971185)
- [Disulfiram binds to Copper] which results in increased expression of GSDME mRNA (PMID 24690739)
- [Copper binds to Thiosemicarbazones analog] which results in decreased activity of GSK3B protein (PMID 19122148)
- [NSC 689534 binds to Copper] which results in increased expression of GSK3B mRNA (PMID 20971185)
- [Thiosemicarbazones binds to Copper] which results in increased expression of GSK3B protein (PMID 20931265)
- GSN protein binds to Copper (PMID 23896426)
- [NSC 689534 binds to Copper] which results in decreased expression of GSPT1 mRNA (PMID 20971185)
- [Copper co-treated with [arsenic trichloride results in increased abundance of Arsenic]] results in increased expression of GSR mRNA (PMID 35809665)
- GSR protein binds to Copper (PMID 15359738)
- GSS protein binds to Copper (PMID 15359738)
- [NSC 689534 binds to Copper] which results in decreased expression of GSTA4 mRNA (PMID 20971185)
- [Chelating Agents binds to Copper] which results in increased expression of GSTM3 mRNA (PMID 30911355)
- [Chelating Agents binds to Copper] which results in increased expression of GSTP1 mRNA (PMID 30911355)
- [Disulfiram binds to Copper] which results in decreased expression of GTF2B mRNA (PMID 24690739)
- [NSC 689534 binds to Copper] which results in increased expression of GTF2IRD2 mRNA (PMID 20971185)
- [NSC 689534 binds to Copper] which results in increased expression of GTPBP2 mRNA (PMID 20971185)
- [NSC 689534 binds to Copper] which results in decreased expression of GTPBP3 mRNA (PMID 20971185)
- [Chelating Agents binds to Copper] which results in decreased expression of GTSE1 mRNA (PMID 30911355)
- [NSC 689534 binds to Copper] which results in decreased expression of GTSE1 mRNA (PMID 20971185)
- [NSC 689534 binds to Copper] which results in decreased expression of GUCY1A1 mRNA (PMID 20971185)
- [NSC 689534 binds to Copper] which results in increased expression of GULP1 mRNA (PMID 20971185)
- [NSC 689534 binds to Copper] which results in decreased expression of GXYLT2 mRNA (PMID 20971185)
- [Chelating Agents binds to Copper] which results in increased expression of GYS1 mRNA (PMID 30911355)
- [NSC 689534 binds to Copper] which results in increased expression of H1-2 mRNA (PMID 20971185)
- H1-5 protein binds to Copper (PMID 14534351)
